MNXR146303: reaction in the MetaNetX namespace

Reaction: H(+) [side 1] + ADP [side 1] + D-ribopyranose [side 1] + phosphate [side 1] = ATP [side 1] + D-ribopyranose [side 2] + H2O [side 1]
Mass and charge balanced. Transport between compartments.

The same reaction in each source database:
- MetaCyc ABC-28-RXN: ATP [inside] + D-ribopyranose [outside] + H2O [inside] => ADP [inside] + phosphate [inside] + D-ribopyranose [inside] + H+ [inside]
- ModelSEED rxn42874: H2O [inside] + ATP [inside] + D-Ribopyranose [outside] = ADP [inside] + Phosphate [inside] + H+ [inside] + D-Ribopyranose [inside]
